One subsystem of Irani2015 - Genome-scale metabolic model of P.pastoris N-glycosylation (BioModels BIOMD0000001096), a genome-scale metabolic model of Komagataella pastoris: 19 reactions and 8 genes.

1. 2-Acetolactate pyruvate-lyase (carboxylating)
   Pyruvate_C3H4O3 + 2-(alpha-Hydroxyethyl)thiamine diphosphate_C14H23N4O8P2S -> Thiamin diphosphate_C12H19N4O7P2S + 2-Acetolactate_C5H8O4  (mitochondrion)
   Genes: (PAS_chr2-1_0864) or (PAS_chr4_0228)

2. 2-Acetolactate methylmutase
   2-Acetolactate_C5H8O4 -> 3-Hydroxy-3-methyl-2-oxobutanoic acid_C5H8O4  (mitochondrion)
   Genes: PAS_chr1-1_0432

3. (R)-2,3-Dihydroxy-3-methylbutanoate:NADP+ oxidoreductase
   H+_H + NADPH_C21H30N7O17P3 + 3-Hydroxy-3-methyl-2-oxobutanoic acid_C5H8O4 -> NADP+_C21H28N7O17P3 + (R)-2,3-Dihydroxy-3-methylbutanoate_C5H10O4  (mitochondrion)
   Genes: PAS_chr1-1_0432

4. (R)-2,3-Dihydroxy-3-methylbutanoate hydro-lyase
   (R)-2,3-Dihydroxy-3-methylbutanoate_C5H10O4 -> H2O_H2O + 3-Methyl-2-oxobutanoic acid_C5H8O3  (mitochondrion)
   Genes: PAS_chr1-4_0458

5. 2,3-Dihydroxy-3-methylbutanoate hydro-lyase
   (R)-2,3-Dihydroxy-3-methylpentanoate_C6H12O4 <-> H2O_H2O + (S)-3-Methyl-2-oxopentanoic acid_C6H10O3  (mitochondrion)
   Genes: PAS_chr1-4_0458

6. (S)-2-Aceto-2-hydroxybutanoate pyruvate-lyase (carboxylating)
   2-(alpha-Hydroxyethyl)thiamine diphosphate_C14H23N4O8P2S + 2-Oxobutanoate_C4H6O3 -> Thiamin diphosphate_C12H19N4O7P2S + (S)-2-Aceto-2-hydroxybutanoate_C6H10O4  (mitochondrion)
   Genes: (PAS_chr2-1_0864) or (PAS_chr4_0228)

7. (R)-2,3-Dihydroxy-3-methylpentanoate:NADP+ oxidoreductase
   (S)-2-Aceto-2-hydroxybutanoate_C6H10O4 -> (R)-3-Hydroxy-3-methyl-2-oxopentanoate_C6H10O4  (mitochondrion)
   Genes: PAS_chr1-1_0432

8. (R)-2,3-Dihydroxy-3-methylpentanoate:NADP+ oxidoreductase
   H+_H + NADPH_C21H30N7O17P3 + (R)-3-Hydroxy-3-methyl-2-oxopentanoate_C6H10O4 -> NADP+_C21H28N7O17P3 + (R)-2,3-Dihydroxy-3-methylpentanoate_C6H12O4  (mitochondrion)
   Genes: PAS_chr1-1_0432

9. 2-Isopropylmalate hydro-lyase
   (2S)-2-Isopropylmalate_C7H12O5 <-> H2O_H2O + 2-Isopropylmaleate_C7H10O4  (cytosol)
   Genes: PAS_chr2-1_0368

10. 3-Isopropylmalate hydro-lyase
   H2O_H2O + 2-Isopropylmaleate_C7H10O4 <-> (2R,3S)-3-Isopropylmalate_C7H12O5  (cytosol)
   Genes: PAS_chr2-1_0368

11. 3-Isopropylmalate:NAD+ oxidoreductase
   NAD+_C21H27N7O14P2 + (2R,3S)-3-Isopropylmalate_C7H12O5 <-> NADH_C21H29N7O14P2 + H+_H + (2S)-2-Isopropyl-3-oxosuccinate_C7H10O5  (cytosol)
   Genes: PAS_chr3_0039

12. (2S)-2-Isopropyl-3-oxosuccinate
   (2S)-2-Isopropyl-3-oxosuccinate_C7H10O5 -> CO2_CO2 + 4-Methyl-2-oxopentanoate_C6H10O3  (cytosol)

13. L-Leucine:2-oxoglutarate aminotransferase
   L-Glutamate_C5H9NO4 + 4-Methyl-2-oxopentanoate_C6H10O3 <-> 2-Oxoglutarate_C5H6O5 + L-Leucine_C6H13NO2  (cytosol)
   Genes: PAS_chr4_0248

14. L-Valine:2-oxoglutarate aminotransferase
   3-Methyl-2-oxobutanoic acid_C5H8O3 + L-Glutamate_C5H9NO4 <-> 2-Oxoglutarate_C5H6O5 + L-Valine_C5H11NO2  (cytosol)
   Genes: PAS_chr4_0248

15. L-Valine:pyruvate aminotransferase
   Pyruvate_C3H4O3 + L-Valine_C5H11NO2 <-> 3-Methyl-2-oxobutanoic acid_C5H8O3 + L-Alanine_C3H7NO2  (cytosol)
   Genes: PAS_chr1-4_0579

16. D-citramalate synthase
   H2O_H2O + Pyruvate_C3H4O3 + Acetyl-CoA_C23H38N7O17P3S -> CoA_C21H36N7O16P3S + (R)-2-Methylmalate_C5H8O5  (cytosol)

17. (R)-2-Methylmalate hydro-lyase
   (R)-2-Methylmalate_C5H8O5 -> H2O_H2O + 2-Methylmaleate_C5H6O4  (cytosol)

18. 3-isopropylmalate/(R)-2-methylmalate dehydratase
   H2O_H2O + 2-Methylmaleate_C5H6O4 -> D-erythro-3-Methylmalate_C5H8O5  (cytosol)

19. (2R,3S)-3-methylmalate:NAD+ oxidoreductase
   NAD+_C21H27N7O14P2 + D-erythro-3-Methylmalate_C5H8O5 -> NADH_C21H29N7O14P2 + H+_H + CO2_CO2 + 2-Oxobutanoate_C4H6O3  (cytosol)
   Genes: PAS_chr3_0039

Subsystem: Valine, leucine and isoleucine biosynthesis